MNXR162606: N1-(alpha-D-ribosyl)-5,6-dimethylbenzimidazole phosphatase

Reaction: N1-(5-Phospho-alpha-D-ribosyl)-5,6-dimethylbenzimidazole + H2O = alpha-ribazole + phosphate
Not balanced or not checked.
Compounds:
- N1-(5-Phospho-alpha-D-ribosyl)-5,6-dimethylbenzimidazole (MNXM1094101; biggM:rpdmbzi)
- H2O (WATER; mnx:WATER), H2O, charge 0, SMILES [H]O[H]
- alpha-ribazole (MNXM729592; chebi:10329), C14H18N2O4, charge 0, SMILES CC1=C(C)C=C2C(=C1)N=CN2[C@H]1O[C@H](CO)[C@@H](O)[C@H]1O
- phosphate (MNXM9; chebi:43474), HO4P, charge -2, SMILES [H]OP(=O)([O-])[O-]

The same reaction in each source database:
- BiGG RPDMBZIP (N1-(alpha-D-ribosyl)-5,6-dimethylbenzimidazole phosphatase): Phosphate + N1-(alpha-D-ribosyl)-5,6-dimethylbenzimidazole = H2O H2O + N1-(5-Phospho-alpha-D-ribosyl)-5,6-dimethylbenzimidazole
